Curated chemical-gene interactions, Comparative Toxicogenomics Database
Organism: organism not stated

Interactions in context:
- [the compound binds to Zinc] inhibits the reaction [INS1 protein binds to INS1 protein binds to INS1 protein binds to INS1 protein binds to INS1 protein binds to INS1 protein] (PMID 19463741)

Compound: valyl-histidyl-threonyl-aspartamide (MeSH C543186)
